C1x-C8x:*-*:C1y+C5x-C8x+C8y; C1y-C8x:O2x-*:C1x+C1z-C8x+C8y; C1z-C8y:C8y-*:C1x+C1y+C2x-C1b+C8x+C8x; C5x-C8y:*-*:C1x+C2x+O5x-C8x+C8x+O1a; C8y-C8x:C1z-*:C8y+C8y-C8y+C8y; O2x-O1a:C1y-*:C8y-C8y
KEGG reaction class RC02283 (atom-type changes at the reaction centre, the different atoms and the matched atoms)

Substrate-product pairs
- 4'-O-Methylnorbelladine / N-Demethylnarwedine

Reactions
- 4'-O-Methylnorbelladine + [Reduced NADPH---hemoprotein reductase] + Oxygen <=> N-Demethylnarwedine + [Oxidized NADPH---hemoprotein reductase] + 2 H2O (R08440)

Pathways
- Isoquinoline alkaloid biosynthesis (rn00950)
- Biosynthesis of secondary metabolites (rn01110)

Orthologs
- noroxomaritidine synthase [EC:1.14.19.50 1.14.19.-] (K21208)
